Naphthalene degradation

ModelSEED model template for Gram-positive bacteria, version 7. Each reaction is followed by the functional roles that bring it into a model.

H2O + NAD + Salicylaldehyde <=> NADH + 2 H+ + SALC (rxn02107; conditional)
NADH + O2 + H+ + SALC => H2O + NAD + Gentisate (rxn07523; conditional)
NADH + O2 + H+ + Naphthalene => NAD + cis-1,2-Dihydronaphthalene-1,2-diol (rxn02125; conditional)
NAD + cis-1,2-Dihydronaphthalene-1,2-diol <=> NADH + H+ + 1,2-Naphthalenediol (rxn02877; conditional)
O2 + 1,2-Naphthalenediol => H+ + 2-Hydroxychromene-2-carboxylate (rxn02878; conditional)
Fumarate + 2-Methylnaphthalene => Naphthyl-2-methyl-succinic acid (rxn04712; conditional)
  requires: Spore photoproduct lyase (EC 4.1.99.-)
Succinyl-CoA + Naphthyl-2-methyl-succinic acid <=> Succinate + Naphthyl-2-methyl-succinyl-CoA (rxn04713; conditional)
H2O + Naphthyl-2-methylene-succinyl-CoA <=> Naphthyl-2-hydroxymethyl-succinyl CoA (rxn04715; conditional)
CoA + Naphthyl-2-oxomethyl-succinyl-CoA <=> Succinyl-CoA + 2-Naphthoyl-CoA (rxn04717; conditional)
H2O + 2-Naphthoyl-CoA => CoA + 2 H+ + 2-Naphthoic acid (rxn07671; conditional)
NADH + O2 + H+ + 1-Methylnaphthalene => NAD + cis-1,2-Dihydroxy-1,2-dihydro-8-methylnaphthalene (rxn04718; conditional)
NAD + cis-1,2-Dihydroxy-1,2-dihydro-8-methylnaphthalene <=> NADH + H+ + 1,2-Dihydroxy-8-methylnaphthalene (rxn04719; conditional)
O2 + 1,2-Dihydroxy-8-methylnaphthalene => H+ + 2-Hydroxy-8-methylchromene-2-carboxylate (rxn04720; gapfilling)
2-Hydroxy-8-methylchromene-2-carboxylate <=> 2-Hydroxy-3-methylbenzalpyruvate (rxn04721; conditional)
H2O + 2-Hydroxy-3-methylbenzalpyruvate <=> Pyruvate + 3-Methylsalicylaldehyde (rxn04722; conditional)
Pyruvate + Salicylaldehyde <=> H2O + trans-O-Hydroxybenzylidenepyruvate (rxn03484; conditional)
trans-O-Hydroxybenzylidenepyruvate <=> 2-Hydroxychromene-2-carboxylate (rxn03485; conditional)
NADH + O2 + H+ + 1-Methylnaphthalene => H2O + NAD + 1-Naphthalenemethanol (rxn04725; conditional)
NAD + 1-Naphthalenemethanol <=> NADH + H+ + 1-Naphthaldehyde (rxn04726; conditional)
H2O + NAD + 1-Naphthaldehyde <=> NADH + 2 H+ + 1-Naphthoic acid (rxn04727; conditional)
NADH + O2 + H+ + 1-Naphthoic acid => NAD + cis-1,2-Dihydroxy-1,2-dihydro-8-carboxynaphthalene (rxn04728; conditional)
O2 + 1,2-Dihydroxy-8-carboxynaphthalene => H+ + 2-Carboxy-2-hydroxy-8-carboxychromene (rxn04730; gapfilling)
2-Carboxy-2-hydroxy-8-carboxychromene <=> 2-Hydroxy-3-carboxybenzalpyruvate (rxn04731; conditional)
H2O + 2-Hydroxy-3-carboxybenzalpyruvate <=> Pyruvate + 3-Formylsalicylic acid (rxn04732; conditional)
H2O + O2 + 3-Formylsalicylic acid => H2O2 + H+ + 2-Hydroxyisophthalic acid (rxn04733; conditional)
H+ + 2-Hydroxyisophthalic acid => CO2 + SALC (rxn04734; conditional)
NADPH + O2 + H+ + SALC => H2O + NADP + Gentisate (rxn07524; conditional)
NADH + O2 + H+ + 2-Methylnaphthalene => H2O + NAD + (2-Naphthyl)methanol (rxn04735; conditional)
NAD + (2-Naphthyl)methanol <=> NADH + H+ + 2-Naphthaldehyde (rxn04736; conditional)
H2O + NAD + 2-Naphthaldehyde <=> NADH + 2 H+ + 2-Naphthoic acid (rxn04737; conditional)
2-Hydroxy-7-hydroxymethylchromene-2-carboxylate <=> 2-Hydroxy-4-hydroxymethylbenzalpyruvate (rxn04742; conditional)
H2O + 2-Hydroxy-4-hydroxymethylbenzalpyruvate <=> Pyruvate + 4-Hydroxymethylsalicylaldehyde (rxn04743; conditional)
H2O + NAD + 4-Hydroxymethylsalicylaldehyde <=> NADH + 2 H+ + 4-Hydroxymethylsalicylate (rxn04744; conditional)
NADH + O2 + 2 H+ + 4-Hydroxymethylsalicylate => H2O + NAD + CO2 + 4-Hydroxymethylcatechol (rxn04745; conditional)
  requires: Salicylate hydroxylase (EC 1.14.13.1)
NADH + O2 + H+ + 2-Methylnaphthalene => NAD + cis-1,2-Dihydroxy-1,2-dihydro-7-methylnaphthalene (rxn04746; conditional)
NADH + O2 + 2 H+ + m-Cresotic acid => H2O + NAD + CO2 + 4-Methylcatechol (rxn04748; conditional)
  requires: Salicylate hydroxylase (EC 1.14.13.1)
O2 + 1,2-Dihydroxynaphthalene-6-sulfonate => H+ + (Z)-4-(2-Hydroxy-5-sulfonatophenyl)-2-oxo-3-butenoate (rxn07498; gapfilling)
H2O + NAD + 3-Methylsalicylaldehyde <=> NADH + 2 H+ + 3-Methylsalicylate (rxn04723; conditional)
NADH + O2 + 2 H+ + 3-Methylsalicylate => H2O + NAD + CO2 + 3-Methylcatechol (rxn04724; conditional)
  requires: Salicylate hydroxylase (EC 1.14.13.1)
NADH + O2 + H+ + (2-Naphthyl)methanol => NAD + cis-1,2-Dihydroxy-1,2-dihydro-7-hydroxymethylnaphthalene (rxn04739; conditional)
NAD + cis-1,2-Dihydroxy-1,2-dihydro-7-hydroxymethylnaphthalene <=> NADH + H+ + 1,2-Dihydroxy-7-hydroxymethylnaphthalene (rxn04740; conditional)
O2 + 1,2-Dihydroxy-7-hydroxymethylnaphthalene => H+ + 2-Hydroxy-7-hydroxymethylchromene-2-carboxylate (rxn04741; gapfilling)